Pathway: hydrogen sulfide biosynthesis
Organism: Salmonella paratyphi B (strain ATCC BAA-1250 / SPB7)

Class: Sulfur metabolism

Sub-pathway: sulfite from sulfate
Step 1 of 3: Sulfate adenylyltransferase subunit 2, gene cysD (SPAB_03650), UniProt A9N2D9, EC 2.7.7.4
  sulfate + ATP + H(+) = adenosine 5'-phosphosulfate + diphosphate [RHEA:18133]
  Function: With CysN forms the ATP sulfurylase (ATPS) that catalyzes the adenylation of sulfate producing adenosine 5'-phosphosulfate (APS) and diphosphate, the first enzymatic step in sulfur assimilation pathway. APS synthesis involves the formation of a high-energy phosphoric-sulfuric acid anhydride bond driven by GTP hydrolysis by CysN coupled to ATP hydrolysis by CysD.
  Evidence for the pathway: by sequence model
Step 1 of 3: Sulfate adenylyltransferase subunit 1, gene cysN (SPAB_03649), UniProt A9N2D8, EC 2.7.7.4
  sulfate + ATP + H(+) = adenosine 5'-phosphosulfate + diphosphate [RHEA:18133]
  Evidence for the pathway: by sequence model
Step 2 of 3: Adenylyl-sulfate kinase, gene cysC (SPAB_03648), UniProt A9N2D7, EC 2.7.1.25
  adenosine 5'-phosphosulfate + ATP = 3'-phosphoadenylyl sulfate + ADP + H(+) [RHEA:24152]
  Function: Catalyzes the synthesis of activated sulfate.
  Evidence for the pathway: by sequence model
Step 3 of 3: Phosphoadenosine 5'-phosphosulfate reductase, gene cysH (SPAB_03655), UniProt A9N2E4, EC 1.8.4.8
  [thioredoxin]-disulfide + sulfite + adenosine 3',5'-bisphosphate + 2 H(+) = [thioredoxin]-dithiol + 3'-phosphoadenylyl sulfate [RHEA:11724]
  Location: Cytoplasm
  Evidence for the pathway: by sequence model

Sub-pathway: hydrogen sulfide from sulfite (NADPH route)
Step 1 of 1: Sulfite reductase [NADPH] hemoprotein beta-component, gene cysI (SPAB_03656), UniProt A9N2E5, EC 1.8.1.2
  hydrogen sulfide + 3 NADP(+) + 3 H2O = sulfite + 3 NADPH + 4 H(+) [RHEA:13801]
  Cofactors: siroheme, [4Fe-4S] cluster
  Evidence for the pathway: by sequence model
Step 1 of 1: Sulfite reductase [NADPH] flavoprotein alpha-component, gene cysJ (SPAB_03657), UniProt A9N2E6, EC 1.8.1.2
  hydrogen sulfide + 3 NADP(+) + 3 H2O = sulfite + 3 NADPH + 4 H(+) [RHEA:13801]
  Cofactors: FAD, FMN
  Function: Component of the sulfite reductase complex that catalyzes the 6-electron reduction of sulfite to sulfide. This is one of several activities required for the biosynthesis of L-cysteine from sulfate. The flavoprotein component catalyzes the electron flow from NADPH -> FAD -> FMN to the hemoprotein component.
  Evidence for the pathway: by sequence model
